Category: Taussig-Bing Anomaly
Organism: Homo sapiens
Source: DisGeNet, disease

Members (3):
- CFC1, GDF1, YES1